Candidate Homo sapiens genes, from OCR of the figure and alias matching: STAT1, STAT5A, STAT6, STAT2, STAT3, STAT4, STAT5B, SRC, JAK1, JAK2, JAK3, TYK2

Caption: STAT3 molecular pathway. A. STAT3 is localized in cytoplasm in an inactive state. B. Upon ligand binding by diverse cytokines such as Interleukin-6, growth factors, and lipid metabolites, transmembrane cytokine receptors multimerize, bringing receptor-associated JAKs into close physical proximity. This triggers its subsequent activation by tyrosine phosphorylation at position 705 by upstream receptor tyrosine kinases (eg. Epidermal Growth Factor Receptor) and receptor-associated tyrosine kinases (eg. Janus Kinase and Src). Following activation, pSTAT3 undergoes dimerization and translocates into the nucleus where it acts as a transcription factor. Activated STAT3 has been shown to promote cell proliferation and survival, angiogenesis, and tumor metastasis.
Paper: Phosphorylated transducer and activator of transcription-3 (pSTAT3) immunohistochemical expression in paired primary and metastatic colorectal cancer. Esmeralda C. Marginean, et al. Transl Oncol. 2021 Feb;14(2):100996. PMC7750168, F1
Pathway figure: STAT3 molecular pathway
